hsa-miR-548h-3p
Homo sapiens, miRTarBase

Content: experimentally tested microRNA to target interactions; genes are those of the organism named

Weak evidence from HITS-CLIP, PMID 19536157 (13):
BUB3, CCBE1, G2E3, GTF2F2, LAMTOR1, MYOCD, NEGR1, PKIA, RHOA, TADA3, TMLHE, U2SURP, ZNF460

Weak evidence from HITS-CLIP, PMID 21572407 (1):
PGM3

Weak evidence from HITS-CLIP, PMID 23313552 (21):
- RSRC1 (arginine and serine rich coiled-coil 1)
- MAP3K1 (mitogen-activated protein kinase kinase kinase 1)
- LDLR (low density lipoprotein receptor)
- TJP1 (tight junction protein 1)
- ZFHX3 (zinc finger homeobox 3)
- XRN2 (5'-3' exoribonuclease 2)
- ZNF845 (zinc finger protein 845)
- TRIM45 (tripartite motif containing 45)
- HHIP (hedgehog interacting protein)
- MRO (maestro)
- HYCC2 (hyccin PI4KA lipid kinase complex subunit 2)
- DGS2 (DiGeorge syndrome/velocardiofacial syndrome complex 2)
- TMPPE (transmembrane protein with metallophosphoesterase domain)
- SCIMP (SLP adaptor and CSK interacting membrane protein)
- ELAPOR1 (endosome-lysosome associated apoptosis and autophagy regulator 1)
- NEO1 (neogenin 1)
- NUDT7 (nudix hydrolase 7)
- KCNJ15 (potassium inwardly rectifying channel subfamily J member 15)
- SOAT1 (sterol O-acyltransferase 1)
- NHLRC2 (NHL repeat containing 2)
- SEMA4D (semaphorin 4D)

Weak evidence from HITS-CLIP, PMID 23824327 (82):
- LSM14A (LSM14A mRNA processing body assembly factor)
- HNRNPA1 (heterogeneous nuclear ribonucleoprotein A1)
- CD59 (CD59 molecule (CD59 blood group))
- CFAP65 (cilia and flagella associated protein 65)
- TCEAL4 (transcription elongation factor A like 4)
- RAP2B (RAP2B, member of RAS oncogene family)
- MAX (MYC associated transcriptional regulator X)
- AP3B1 (adaptor related protein complex 3 subunit beta 1)
- NOP53 (NOP53 ribosome biogenesis factor)
- KCNK10 (potassium two pore domain channel subfamily K member 10)
- PTEN (phosphatase and tensin homolog)
- SGO2 (shugoshin 2)
- UBE2V1 (ubiquitin conjugating enzyme E2 V1)
- CLNK (cytokine dependent hematopoietic cell linker)
- KDM5A (lysine demethylase 5A)
- ESR1 (estrogen receptor 1)
- SALL1 (spalt like transcription factor 1)
- RRAGC (Ras related GTP binding C)
- VDR (vitamin D receptor)
- STEAP4 (STEAP4 metalloreductase)
- NRXN1 (neurexin 1)
- TGIF2 (TGFB induced factor homeobox 2)
- TOR1AIP2 (torsin 1A interacting protein 2)
- UNC93A (unc-93 homolog A)
- TXNL1 (thioredoxin like 1)
- PEDS1 (plasmanylethanolamine desaturase 1)
- ZCCHC9 (zinc finger CCHC-type containing 9)
- TNFRSF13C (TNF receptor superfamily member 13C)
- MARCHF2 (membrane associated ring-CH-type finger 2)
- HIPK3 (homeodomain interacting protein kinase 3)
- SERBP1 (SERPINE1 mRNA binding protein 1)
- CCR5 (C-C motif chemokine receptor 5)
- AAGAB (alpha and gamma adaptin binding protein)
- ZNF518B (zinc finger protein 518B)
- PCMTD2 (protein-L-isoaspartate (D-aspartate) O-methyltransferase domain containing 2)
- GINS2 (GINS complex subunit 2)
- USF3 (upstream transcription factor family member 3)
- LCOR (ligand dependent nuclear receptor corepressor)
- RAPH1 (Ras association (RalGDS/AF-6) and pleckstrin homology domains 1)
- ANGPTL2 (angiopoietin like 2)
- TCF24 (transcription factor 24)
- RNF2 (ring finger protein 2)
- RPL3L (ribosomal protein L3 like)
- GDPGP1 (GDP-D-glucose phosphorylase 1)
- SLC25A51 (solute carrier family 25 member 51)
- ARID4A (AT-rich interaction domain 4A)
- SLC2A4 (solute carrier family 2 member 4)
- TRIB2 (tribbles pseudokinase 2)
- BRD4 (bromodomain containing 4)
- BTBD3 (BTB domain containing 3)
- TRPC3 (transient receptor potential cation channel subfamily C member 3)
- GPC5 (glypican 5)
- PRR3 (proline rich 3)
- SIX4 (SIX homeobox 4)
- SLC30A1 (solute carrier family 30 member 1)
- UFM1 (ubiquitin fold modifier 1)
- NAV2 (neuron navigator 2)
- AMPD3 (adenosine monophosphate deaminase 3)
- TNPO1 (transportin 1)
- GIN1 (gypsy retrotransposon integrase 1)
- B3GALNT1 (beta-1,3-N-acetylgalactosaminyltransferase 1 (Globoside blood group))
- QNG1 (Q-nucleotide N-glycosylase 1)
- LUC7L2 (LUC7 like 2, pre-mRNA splicing factor)
- ZNF652 (zinc finger protein 652)
- SFT2D2 (SFT2 domain containing 2)
- PEDS1-UBE2V1 (PEDS1-UBE2V1 readthrough)
- TASOR (transcription activation suppressor)
- PTPN11 (protein tyrosine phosphatase non-receptor type 11)
- FMC1-LUC7L2 (FMC1-LUC7L2 readthrough)
- EDIL3 (EGF like and discoidin domains 3)
- SYT2 (synaptotagmin 2)
- FMNL3 (formin like 3)
- RC3H1 (ring finger and CCCH-type domains 1)
- ALYREF (Aly/REF export factor)
- PNRC1 (proline rich nuclear receptor coactivator 1)
- INO80C (INO80 complex subunit C)
- TRMT9B (tRNA methyltransferase 9B (putative))
- MMS22L (MMS22 like, DNA repair protein)
- ERCC1 (ERCC excision repair 1, endonuclease non-catalytic subunit)
- CYRIA (CYFIP related Rac1 interactor A)
- ARLN (allregulin)
- PCNX2 (pecanex 2)

Weak evidence from HITS-CLIP, PMID 24906430 (2):
- NKTR (natural killer cell triggering receptor)
- ATP9A (ATPase phospholipid transporting 9A)

Weak evidence from HITS-CLIP, PMID 27418678 (5):
CCNI2, DENND10, KIF1B, KLHDC10, LANCL3

Weak evidence from PAR-CLIP, HITS-CLIP, PMID 21572407 (1):
- NPM3 (nucleophosmin/nucleoplasmin 3)

Weak evidence from PAR-CLIP, PMID 20371350 (30):
- ACOT9 (acyl-CoA thioesterase 9)
- ARID1A (AT-rich interaction domain 1A)
- ATF7IP (activating transcription factor 7 interacting protein)
- CBX3 (chromobox 3)
- CELF1 (CUGBP Elav-like family member 1)
- CELF2 (CUGBP Elav-like family member 2)
- CMTM6 (CKLF like MARVEL transmembrane domain containing 6)
- DEPDC1B (DEP domain containing 1B)
- EIF2S2 (eukaryotic translation initiation factor 2 subunit beta)
- GAL3ST3 (galactose-3-O-sulfotransferase 3)
- GRB2 (growth factor receptor bound protein 2)
- GRPEL2 (GrpE like 2, mitochondrial)
- GSKIP (GSK3B interacting protein)
- HOXA9 (homeobox A9)
- KHSRP (KH-type splicing regulatory protein)
- MPZL1 (myelin protein zero like 1)
- MTMR3 (myotubularin related protein 3)
- MYBL1 (MYB proto-oncogene like 1)
- NRBF2 (nuclear receptor binding factor 2)
- PHF19 (PHD finger protein 19)
- PSAT1 (phosphoserine aminotransferase 1)
- RBPJ (recombination signal binding protein for immunoglobulin kappa J region)
- RFX1 (regulatory factor X1)
- RMND5A (required for meiotic nuclear division 5 homolog A)
- SKI (SKI proto-oncogene)
- THYN1 (thymocyte nuclear protein 1)
- TMEM64 (transmembrane protein 64)
- TRA2B (transformer 2 beta homolog)
- VPS50 (VPS50 subunit of EARP/GARPII complex)
- ZNF678 (zinc finger protein 678)

Weak evidence from PAR-CLIP, PMID 21572407 (30):
RECK SLC25A43 SLC29A1 YAF2 SYNCRIP RAB5IF CDK5R1 ARF1 LEPROT DAZAP1 MTF2 TSPAN3 MFAP3 VEZF1 SPPL3 CNIH1 STRN3 ZNF829 HDGFL2 ZNF681 SNCB YY2 ALG1 ITGA2 LLGL2
CDC27 TVP23C SPC25 DCUN1D3 ARK2N

Weak evidence from PAR-CLIP, PMID 22012620 (22):
ARL10 ATRNL1 CABLES1 CLASP1 COL4A3 FAM169A FBLN2 MGARP MKRN3 PDE5A PPIA RAB33B RNF20 SEL1L SMU1 SYNM TBC1D22B TMEM18 TOMM20 VKORC1L1 WDR13 ZNF100

Weak evidence from PAR-CLIP, PMID 22100165 (18):
PTPRG, CD1D, RABIF, ACSL3, EXD2, TMCC3, HMX3, HSBP1, FRMD5, PALM2AKAP2, P2RY10, GABRB3, TNFSF15, TEX55, ADAMTS5, IMP3, TMEM158, ABHD2

Weak evidence from PAR-CLIP, PMID 22291592 (1):
SF1

Weak evidence from PAR-CLIP, PMID 23446348 (19):
AMER1, BCAT1, FBXL13, HMGN2, ID4, LRRC55, MBNL3, MC2R, MRGBP, MYBPC1, MYO6, NHLRC3, PPP3R1, PSMA2, PURA, SSU72, UBE2D1, XRCC3, YES1

Weak evidence from PAR-CLIP, PMID 23592263 (30):
POGK, PDIA6, PDE4D, YWHAZ, ABCE1, NUDT19, AR, M6PR, GRK2, IGF1R, AKAP11, RHOB, TSC22D2, NEK7, KANSL1, BMAL1, ANKEF1, NR2F2, SOX4, UGCG, ZNF101, INHBA, CDKN1B, ACTB, NKAPD1,
SKIL, POLR2D, SDC4, TM9SF3, SUZ12

Weak evidence from PAR-CLIP, PMID 24398324 (3):
- CDC37L1 (cell division cycle 37 like 1, HSP90 cochaperone)
- HSPA1B (heat shock protein family A (Hsp70) member 1B)
- CELSR3 (cadherin EGF LAG seven-pass G-type receptor 3)

Weak evidence from PAR-CLIP, PMID 26701625 (5):
- GATM (glycine amidinotransferase)
- AGAP1 (ArfGAP with GTPase domain, ankyrin repeat and PH domain 1)
- PHF12 (PHD finger protein 12)
- LRRC58 (leucine rich repeat containing 58)
- HYCC1 (hyccin PI4KA lipid kinase complex subunit 1)

Weak evidence from PAR-CLIP, PMID 27292025 (9):
- CAMLG (calcium modulating ligand)
- CAPZA1 (capping actin protein of muscle Z-line subunit alpha 1)
- GEMIN6 (gem nuclear organelle associated protein 6)
- HCFC1 (host cell factor C1)
- MDM4 (MDM4 regulator of p53)
- PF4 (platelet factor 4)
- PTPRB (protein tyrosine phosphatase receptor type B)
- SRP19 (signal recognition particle 19)
- SUGT1 (SGT1 assembly cochaperone of MIS12 kinetochore complex)
